Organism: Homo sapiens

Regulation collected from pathway and interaction resources:
AKAP8L (A-kinase anchor protein 8-like) activates [this gene product] [BioGRID, HINT, HPRD, Lit-BM-17, SIGNOR; PMID 11402034, 10748171]
FUS (RNA-binding protein FUS) inhibits [this gene product] [HINT, IntAct, SIGNOR; PMID 27460707, 35271311]
MAP3K1 (Mitogen-activated protein kinase kinase kinase 1) acts on [this gene product] [PhosphoPoint, SPIKE; PMID 14743216, 17145710]
MAP3K14 (Mitogen-activated protein kinase kinase kinase 14) acts on [this gene product] [PhosphoPoint, SPIKE; PMID 14743216, 17145710]
ATR (Serine/threonine-protein kinase ATR) acts on [this gene product] [SPIKE; PMID 18077418]
LARP6 (La-related protein 6) activates [this gene product] [SIGNOR; PMID 22190748]
MYD88 (Myeloid differentiation primary response protein MyD88) activates [this gene product] [SIGNOR; PMID 20696886]
Signalling regulators without a cited paper, each acts on [this gene product]: ATM [SPIKE]
SOX4 (Transcription factor SOX-4) induces transcription of [this gene product] [GEREDB, TRRUST, DoRothEA confidence D; PMID 19147588, 22098624]
Binding partners, no direction known: BRCA1 [BioGRID, HINT, HPRD, Lit-BM-17, SPIKE; PMID 12592385, 9662397, 16713569]; [this gene product] [HINT, HPRD; PMID 11402034, 12711669, 20510246, 23361462, 37860960]; EIF2AK2 [HINT, InnateDB, IntAct; PMID 19229320, 21903422, 35271311]; HNRNPA2B1 [HINT, SPIKE; PMID 18519039, 35271311]; HNRNPC [HINT, HPRD; PMID 11687588, 35271311, 15034300]; ILF3 [HINT, HPRD; PMID 23986595, 35271311, 12946349]; KHDRBS1 [HINT, HPRD, Lit-BM-17; PMID 10951562, 35271311, 22365833]; MBD2 [HPRD, Lit-BM-17; PMID 12665568]; NXF1 [HINT, HPRD, IntAct, SPIKE; PMID 10924507, 18596238, 20123736, 16713569]; POLR2B [SPIKE; PMID 9662397]; PRMT1 [HINT, HPRD, SPIKE; PMID 15084609, 35271311, 11850402, 16713569]; RELA [HPRD, IntAct, Lit-BM-17, SPIKE; PMID 15355351, 14743216, 17145710]; STAU1 [HPRD, InnateDB, IntAct, SPIKE; PMID 15121898, 16049941, 17145710]; TOP1 [HINT, SPIKE; PMID 15848144, 35271311, 17145710]; TOP2A [BioGRID, HPRD; PMID 12711669, 15034300]; XRCC6 [SPIKE; PMID 15613478]; YBX1 [HINT, IntAct; PMID 21849455, 23986595, 35271311]

Intercellular roles and location: intracellular, transmembrane

Target: DHX9
Identifier: Q08211
Protein name: ATP-dependent RNA helicase A